A lipid-related gene of Drosophila melanogaster (LIPID MAPS Proteome Database).

GO function: phosphatidate phosphatase activity (NAS)
GO process: dephosphorylation (NAS); phototransduction (IMP); response to light intensity (IMP); thermotaxis (IDA)
GO component: membrane (IEA)
Domains: Phosphatidic acid phosphatase type 2/haloperoxidase

Together, these records describe laza, lazaro (Drosophila melanogaster).